# FRAS1+FREM2+NPNT
Organism: Homo sapiens

Receptors in cell-cell communication lists:
1. ITGA8+ITGB1: listed by CellChatDB (via LIANA), LIANA consensus, OmniPath ligrecextra